MNXR169272: reaction in the MetaNetX namespace

Reaction: 2 Fe(2+) + 2 H(+) + H2O2 = 2 Fe(3+) + 2 H2O
Mass and charge balanced.
Compounds:
- Fe(2+) (MNXM1370983; chebi:29033), Fe, charge 2, SMILES [Fe+2]
- H(+) (MNXM1; mnx:PROTON), H, charge 1, SMILES [H+]
- H2O2 (MNXM732620; chebi:16240), H2O2, charge 0, SMILES [H]OO[H]
- Fe(3+) (MNXM1370984; chebi:29034), Fe, charge 3, SMILES [Fe+3]
- H2O (WATER; mnx:WATER), H2O, charge 0, SMILES [H]O[H]

The same reaction in each source database:
- Rhea 48712: 2 Fe(2+) + H2O2 + 2 H(+) = 2 Fe(3+) + 2 H2O
